selenophosphate:L-seryl-tRNASec selenium transferase
KEGG reaction R08219

## Equation
L-Seryl-tRNA(Sec) + Selenophosphoric acid <=> L-Selenocysteinyl-tRNA(Sec) + Orthophosphate

## Compounds
- Orthophosphate (C00009, H3PO4)
- Selenophosphoric acid (C05172, H3PO3Se)
- L-Seryl-tRNA(Sec) (C06481, C13H22NO12PR2(C5H8O6PR)n)
- L-Selenocysteinyl-tRNA(Sec) (C06482, C13H22NO11PSeR2(C5H8O6PR)n)

## Substrate-product pairs
- L-Seryl-tRNA(Sec) / L-Selenocysteinyl-tRNA(Sec) (RC01246)
- Selenophosphoric acid / L-Selenocysteinyl-tRNA(Sec) (RC02965)

## Pathways
- Selenocompound metabolism (map00450)
- Aminoacyl-tRNA biosynthesis (map00970)
- Metabolic pathways (map01100)

## Enzymes
- L-seryl-tRNASec selenium transferase (EC 2.9.1.1)

## Orthologs
- L-seryl-tRNA(Ser) seleniumtransferase (selA, K01042): E. coli selA

## Cross-references
- RHEA: 22731
